Pseudomonas aeruginosa Lipid A (cpd17066) in ModelSEED biochemistry

formula C80H146N2O25P2, charge 0

Formed in:
- Dodecanoyl-ACP + 2-hydroxydodecanoyl-[acyl-carrier protein] + Pseudomonas aeruginosa Lipid A precursor <=> 2 ACP + Pseudomonas aeruginosa Lipid A (rxn13872)
- 2 Dodecanoyl-ACP + Pseudomonas aeruginosa Lipid A precursor <=> 2 ACP + Pseudomonas aeruginosa Lipid A (rxn13873)
Consumed in:
- CMP-KDO + Pseudomonas aeruginosa Lipid A <=> CMP + H+ + Pseudomonas aeruginosa KDO-lipidA (rxn13878)